Network: GAA deficiency in glycogen degradation
KEGG network element N00747, Homo sapiens
Type: Variant

[Definition]
Glycogen -- AMY >> GAA*

[Steps]
(1) Glycogen (Starch) is processed by AMY (AMY1A, AMY1B, AMY1C, AMY2A, AMY2B).
(2) The mutant GAA* fails to act on the product of AMY.

[Variants]
- 2548v1 (GAA*)  GAA deficiency

[Metabolites]
- Glycogen (C00369)

[Genes]
- AMY1A; amylase alpha 1A (salivary) (GeneID 276)
- AMY1B; amylase alpha 1B (salivary) (GeneID 277)
- AMY1C; amylase alpha 1C (salivary) (GeneID 278)
- AMY2A; amylase alpha 2A (pancreatic) (GeneID 279)
- AMY2B; amylase alpha 2B (pancreatic) (GeneID 280)
- GAA; glucosidase alpha, acid (GeneID 2548)

[Network maps]
- Glycogen metabolism (nt06017)

[Diseases]
- Glycogen storage disease (H00069)
- Glycogen storage disease type II (H01940)

[References]
- Labrousse P et al. Genetic heterozygosity and pseudodeficiency in the Pompe disease newborn screening pilot program. Mol Genet Metab 99:379-83 (2010) doi:10.1016/j.ymgme.2009.12.014
